7 reactions in ModelSEED biochemistry, ordered through shared intermediates.

1. L-tryptophan:FADH2 oxidoreductase (7-halogenating) (rxn16414): O2 + L-Tryptophan + H+ + Cl- + FADH2 => 2 H2O + FAD + 7-Chloro-L-tryptophan. EC 1.14.14.7, 1.14.19.9
2. monodechloroaminopyrrolnitrin synthase (rxn22144): 7-Chloro-L-tryptophan => CO2 + 2 H+ + 2-chloro-6-(1H-pyrrol-3-yl)aniline
3. monodechloroaminopyrrolnitrin halogenase (rxn22142): Cl- + 2-chloro-6-(1H-pyrrol-3-yl)aniline <=> H+ + 3-chloro-4-(2-amino-3-chlorophenyl)pyrrole
4. aminopyrrolnitrin oxygenase (rxn22143): O2 + 3-chloro-4-(2-amino-3-chlorophenyl)pyrrole <=> 2 H+ + Pyrrolnitrin
5. unnamed reaction (rxn43285): O2 + H+ + Cl- + FADH2 + 2-chloro-6-(1H-pyrrol-3-yl)aniline => 2 H2O + FAD + 3-chloro-4-(2-amino-3-chlorophenyl)pyrrole
6. unnamed reaction (rxn45560): 2 O2 + H+ + 3-chloro-4-(2-amino-3-chlorophenyl)pyrrole + NADH-P-OR-NOP <=> 2 H2O + Pyrrolnitrin + NAD-P-OR-NOP
7. unnamed reaction (rxn46922): O2 + 7-Chloro-L-tryptophan + Donor-H2 <=> 2 H2O + CO2 + Acceptor + 2-chloro-6-(1H-pyrrol-3-yl)aniline

These steps belong to the MetaCyc pathway pyrrolnitrin biosynthesis.
Classes: Secondary Metabolite Biosynthesis